MNXR96172: UDP-GlcNAc:betaGal beta-1,3-N-acetylglucosaminyltransferase 1

Reaction: UDP + nLc7Cer = UDP-N-acetyl-alpha-D-glucosamine + I-antigen
Not balanced or not checked.
Compounds:
- UDP (MNXM1102128; chebi:58223), C9H11N2O12P2, charge -3, SMILES O=C1C=CN([C@@H]2O[C@H](COP(=O)([O-])OP(=O)([O-])[O-])[C@@H](O)[C@H]2O)C(=O)N1
- nLc7Cer (MNXM9255; keggG:G00068)
- UDP-N-acetyl-alpha-D-glucosamine (MNXM1104529; chebi:57705), C17H25N3O17P2, charge -2, SMILES CC(=O)N[C@H]1[C@@H](OP(=O)([O-])OP(=O)([O-])OC[C@H]2O[C@@H](N3C=CC(=O)NC3=O)[C@H](O)[C@@H]2O)O[C@H](CO)[C@@H](O)[C@@H]1O
- I-antigen (MNXM162757; biggM:galacglcgal14acglcgalgluside_cho)

The same reaction in each source database:
- BiGG B3GNT12g_cho (UDP-GlcNAc:betaGal beta-1,3-N-acetylglucosaminyltransferase 1): H+ + UDP C9H11N2O12P2 + NLc7Cer = UDP-N-acetyl-D-glucosamine + I-antigen
